L-proline biosynthesis in Halorhodospira halophila (strain DSM 244 / SL1) (Ectothiorhodospira halophila (strain DSM 244 / SL1))

Class: Amino-acid biosynthesis

Sub-pathway: L-glutamate 5-semialdehyde from L-glutamate
Step 1 of 2: Glutamate 5-kinase, gene proB (Hhal_1845), UniProt A1WY47, EC 2.7.2.11
  L-glutamate + ATP = L-glutamyl 5-phosphate + ADP [RHEA:14877]
  Location: Cytoplasm
  Function: Catalyzes the transfer of a phosphate group to glutamate to form L-glutamate 5-phosphate.
  Evidence for the pathway: by sequence model
Step 2 of 2: Gamma-glutamyl phosphate reductase, gene proA (Hhal_2142), UniProt A1WYZ4, EC 1.2.1.41
  L-glutamate 5-semialdehyde + phosphate + NADP(+) = L-glutamyl 5-phosphate + NADPH + H(+) [RHEA:19541]
  Location: Cytoplasm
  Evidence for the pathway: by sequence model
